Reaction: L-arabinose (MNXM1369602) + (20S)-ginsenoside Rd (MNXM726320) = (20S)-ginsenoside Rb2 (MNXM731884) + H2O (WATER)
Mass and charge balanced.
Compounds:
- L-arabinose (MNXM1369602; chebi:17535), C5H10O5, charge 0, SMILES OC1OC[C@H](O)[C@H](O)[C@H]1O
- (20S)-ginsenoside Rd (MNXM726320; chebi:67988), C48H82O18, charge 0, SMILES CC(C)=CCC[C@](C)(O[C@@H]1O[C@H](CO)[C@@H](O)[C@H](O)[C@H]1O)[C@H]1CC[C@]2(C)[C@@H]1[C@H](O)C[C@@H]1[C@@]3(C)CC[C@H](O[C@@H]4O[C@H](CO)[C@@H](O)[C@H](O)[C@H]4O[C@@H]4O[C@H](CO)[C@@H](O)[C@H](O)[C@H]4O)C(C)(C)[C@@H]3CC[C@]12C
- (20S)-ginsenoside Rb2 (MNXM731884; chebi:77152), C53H90O22, charge 0, SMILES CC(C)=CCC[C@](C)(O[C@@H]1O[C@H](CO[C@@H]2OC[C@H](O)[C@H](O)[C@H]2O)[C@@H](O)[C@H](O)[C@H]1O)[C@H]1CC[C@]2(C)[C@@H]1[C@H](O)C[C@@H]1[C@@]3(C)CC[C@H](O[C@@H]4O[C@H](CO)[C@@H](O)[C@H](O)[C@H]4O[C@@H]4O[C@H](CO)[C@@H](O)[C@H](O)[C@H]4O)C(C)(C)[C@@H]3CC[C@]12C
- H2O (WATER; mnx:WATER), H2O, charge 0, SMILES [H]O[H]

The same reaction in each source database:
- MetaCyc: ginsenoside Rb2 + H2O => ginsenoside Rd + L-arabinopyranose
- ModelSEED: H2O + ginsenoside Rb2 = L-Arabinose + ginsenoside Rd

Names: 20-O-multi-glycoside ginsenosidase
EC numbers: 3.2.1.195 (20-O-multi-glycoside ginsenosidase)
Source identifiers: MetaCyc RXN-14595, ModelSEED rxn41372
MetaNetX MNXR118787
